Caption: Proposed set of events underlying the mechanism of apoptosis induction in selective plasma cancer treatment. Before plasma treatment, catalase prevents formation of •OH in the extracellular matrix (ECM) from the HOCl and the ONOO‒pathway. In the HOCl pathway, this occurs through decomposition of H2O2 and in the ONOO‒pathway it precedes through decomposition of ONOO‒. During plasma treatment, catalase is inactivated by 1O2 that is either contained in the plasma or generated in the ECM from components transferred from the plasma. After plasma treatment, the cancer cell’s protection against the HOCl and the ONOO‒pathway is lost and •OH is formed in the ECM. Through lipid peroxidation in the cell membrane, •OH is causing apoptosis induction.
Paper: Modifying the Tumour Microenvironment: Challenges and Future Perspectives for Anticancer Plasma Treatments. Angela Privat-Maldonado, et al. Cancers (Basel). 2019 Dec;11(12):1920. PMC6966454, Figure 1
Pathway figure: Proposed set of events underlying the mechanism of apoptosis induction in selective plasma cancer treatment
